Hnf1b mouse PMID:26292219
Organism: Mus musculus
Type: Gene Ontology causal activity model
Gene products: Hnf1b

Activities:
1. activity of Hnf1b [mutant phenotype: PMID 26292219]
   occurs in: kidney epithelial cell [PMID 26292219]
   is causally upstream of or within gene expression [mutant phenotype: PMID 26292219]

2. promoter-specific chromatin binding, enabled by Hnf1b [direct assay: PMID 26292219]
   occurs in: kidney epithelial cell [PMID 26292219]
Other statements:
- Hnf1b
- kidney epithelial cell
- promoter-specific chromatin binding